Pathway figure: Metabolism of extracellular and intracellular bioactive lipids
Paper: Lipid phosphate phosphatases and signaling. David N. Brindley, et al. J Lipid Res. 2009 Apr;50(Suppl):S225-S230. PMC2674702, F1
Possible Homo sapiens genes, matched automatically to the figure's text: MAG, LPA, C2

Caption: Metabolism of extracellular and intracellular bioactive lipids. A: LPC is metabolized by ATX to LPA, which is converted to MAG by the ecto-activities of the LPPs. Production of 2-arachidonoylglycerol (2-AG) could activate cannabinoid receptors (CB1 and CB2). Hydrolysis of 2-AG can produce arachidonate, which can be converted to eicosanoids. Lipids that stimulate receptors are shown in red and by dashed arrows. A similar pathway occurs with other molecular species of LPC, except that the MAG that is formed is not bioactive and will not produce eicosanoids. B: The possible formation of bioactive lipids (in red) following activation of PLD1 and PLD2. PA also activates sphingosine kinase-1 to produce S1P, as indicated by the dashed line. LPP1 may also decrease PLD activity ().
